MNXR153462: reaction in the MetaNetX namespace

Reaction: 2 Coenzyme ferredoxin 420-2 (oxidized) (MNXM735034) + 2 H2O (WATER) = O2 (MNXM735438) + 2 Coenzyme ferredoxin 420-2 (reduced) (MNXM89983)
Not balanced or not checked.

The same reaction in each source database:
- BiGG F4H2O: 2 H2O H2O + 2 Coenzyme ferredoxin 420-2 (oxidized) = O2 O2 + 2 Coenzyme ferredoxin 420-2 (reduced)
